GPR83 (Homo sapiens): relations recorded in Comparative Toxicogenomics Database

GPR83 is affected by N-methyl-4-phenylpyridinium [PMID 24810058]; Resveratrol [PMID 23557933]; aristolochic acid A [PMID 33212167]; benzo[a]pyrene [PMID 27901495]; bisphenol A [PMID 30816183, 31715268, 32528016]; cytarabine [PMID 21198554]; fonofos [PMID 22847954]; hydralazine [PMID 17183730]; medroxyprogesterone acetate [PMID 20843944]; paracetamol [PMID 26690555]; parathion [PMID 22847954]; perfluorononanoic acid [PMID 25812627]; perfluorooctanoic acid [PMID 25812627]; quercetin [PMID 21632981]; quercitrin [PMID 25193878]; terbufos [PMID 22847954]; valproic acid [PMID 17183730, 23179753, 25979313, 29154799].